Left side:
- 1,2-dioctanoyl-sn-glycero-3-phospho-(1D-myo-inositol-4,5-bisphosphate) [1,2-dioctanoyl-sn-glycero-3-phospho-(1D-myo-inositol-4,5-bisphosphate)(5−)]: CHEBI:83419; formula C25H44O19P3, charge -5; SMILES CCCCCCCC(=O)OC[C@H](COP(=O)([O-])O[C@@H]1[C@H](O)[C@H](O)[C@@H](OP(=O)([O-])[O-])[C@H](OP(=O)([O-])[O-])[C@H]1O)OC(=O)CCCCCCC
- H2O [water]: CHEBI:15377; formula H2O, charge 0; SMILES O
Right side:
- 1,2-dioctanoyl-sn-glycero-3-phospho-(1-D-myo-inositol-4-phosphate) [1,2-dioctanoyl-sn-glycero-3-phospho-(1D-myo-inositol-4-phosphate)(3−)]: CHEBI:85468; formula C25H45O16P2, charge -3; SMILES CCCCCCCC(=O)OC[C@H](COP(=O)([O-])O[C@H]1[C@H](O)[C@@H](O)[C@H](OP(=O)([O-])[O-])[C@@H](O)[C@H]1O)OC(=O)CCCCCCC
- phosphate [hydrogenphosphate]: CHEBI:43474; formula HO4P, charge -2; SMILES O=P([O-])([O-])O
Reaction SMILES (left to right): CCCCCCCC(=O)OC[C@H](COP(=O)([O-])O[C@@H]1[C@H](O)[C@H](O)[C@@H](OP(=O)([O-])[O-])[C@H](OP(=O)([O-])[O-])[C@H]1O)OC(=O)CCCCCCC.[H]O[H]>>CCCCCCCC(=O)OC[C@H](COP(=O)([O-])O[C@H]1[C@H](O)[C@@H](O)[C@H](OP(=O)([O-])[O-])[C@@H](O)[C@H]1O)OC(=O)CCCCCCC.O=P([O-])([O-])O
Status: approved, chemically balanced.

Enzymes curated in Swiss-Prot (4 proteins, 4 organisms):
- Homo sapiens (Human): SYNJ1, Polyphosphatidylinositol phosphatase SYNJ1 (O43426; physiological direction left-to-right; experimental; PMID:27435091, PMID:33349335)
- Bos taurus (Bovine): SYNJ1, Polyphosphatidylinositol phosphatase SYNJ1 (O18964; physiological direction left-to-right; by similarity)
- Mus musculus (Mouse): Synj1, Polyphosphatidylinositol phosphatase SYNJ1 (Q8CHC4; physiological direction left-to-right; by similarity)
- Rattus norvegicus (Rat): Synj1, Polyphosphatidylinositol phosphatase SYNJ1 (Q62910; physiological direction left-to-right; by similarity)

Literature: PMID:27435091, PMID:33349335

These participants make up RHEA:86551: 1,2-dioctanoyl-sn-glycero-3-phospho-(1D-myo-inositol-4,5-bisphosphate) + H2O = 1,2-dioctanoyl-sn-glycero-3-phospho-(1-D-myo-inositol-4-phosphate) + phosphate
Specific form of: a 1,2-diacyl-sn-glycero-3-phospho-(1D-myo-inositol-4,5-bisphosphate) + H2O = a 1,2-diacyl-sn-glycero-3-phospho-(1D-myo-inositol 4-phosphate) + phosphate (RHEA:22764)
